An enzyme

[Reaction]
  caffeoyl-CoA + putrescine = CoA + N-caffeoylputrescine

[Reactions in KEGG]
  Caffeoyl-CoA + Putrescine <=> CoA + N-Caffeoylputrescine (R01944)

[Substrates]
  caffeoyl-CoA; putrescine

[Products]
  CoA; N-caffeoylputrescine

The enzyme described above: putrescine N-hydroxycinnamoyltransferase
EC 2.3.1.138
Class: Transferases > Acyltransferases > Transferring groups other than aminoacyl groups
Systematic name: caffeoyl-CoA:putrescine N-(3,4-dihydroxycinnamoyl)transferase
Also called: caffeoyl-CoA putrescine N-caffeoyl transferase; PHT; putrescine hydroxycinnamoyl transferase; hydroxycinnamoyl-CoA:putrescine hydroxycinnamoyltransferase; putrescine hydroxycinnamoyltransferase

[Comment]
  Feruloyl-CoA, cinnamoyl-CoA and sinapoyl-CoA can also act as donors, but more slowly.

[History]
  EC 2.3.1.138 created 1992

[References]
  Negrel J. The biosynthesis of cinnamoylputrescines in callus-tissue cultures of Nicotiana tabacum. Phytochemistry 28:477-481 (1989)
